Pathway: menaquinone biosynthesis
Organism: Rickettsia felis (strain ATCC VR-1525 / URRWXCal2) (Rickettsia azadi)

Class: Quinol/quinone metabolism

Sub-pathway: menaquinol from 1,4-dihydroxy-2-naphthoate
Step 2 of 2: Ubiquinone/menaquinone biosynthesis C-methyltransferase UbiE, gene ubiE (RF_0243), UniProt Q4UMW4, EC 2.1.1.163, 2.1.1.201
  a 2-demethylmenaquinol + S-adenosyl-L-methionine = a menaquinol + S-adenosyl-L-homocysteine + H(+) [RHEA:42640]
  a 2-methoxy-6-(all-trans-polyprenyl)benzene-1,4-diol + S-adenosyl-L-methionine = a 5-methoxy-2-methyl-3-(all-trans-polyprenyl)benzene-1,4-diol + S-adenosyl-L-homocysteine + H(+) [RHEA:28286]
  Evidence for the pathway: by sequence model
